SBML model, repository egonw/xenobiotic-metabolism: WP2561

Publication: PMID 6723545


Species
- acetyl aminodantrolene: symbol species_0; initial 0
- Dantrolene: symbol species_1; initial 0; PubChem 6914273
- aminodantrolene: symbol species_2; initial 0; PubChem 9570289
- 5-hydroxy-dantrolene: symbol species_3; initial 0; PubChem 9577331

Reactions
1. id31020 (biochemical reaction): Dantrolene => aminodantrolene
2. idf3996bb2 (biochemical reaction): Dantrolene => 5-hydroxy-dantrolene
3. id31021 (biochemical reaction): aminodantrolene => acetyl aminodantrolene